Automatic matches of the figure's words to Homo sapiens gene names (unchecked): PDGFB, JUND, MCL1, PDGFRB

Caption: TEC‐derived PDGF signaling disruption impairs interstitial homeostasis and is partially restored by PDGF‐BB supplementation. In healthy testes, TECs secrete PDGFB, which engages PDGFRB on LCs and TPCs to maintain interstitial homeostasis. Under diabetic conditions, TECs undergo EndMT and show a marked reduction in PDGFB expression. Together with decreased PDGFRB levels in LCs and TPCs, this collapse of the ligand‐receptor axis disrupts intercellular communication and contributes to interstitial dysfunction. Specifically, LCs exhibit profound structural and functional alterations, including excessive ECM deposition, increased apoptosis resulting from inactivation of the JUND‐MCL1 survival pathway, and diminished testosterone production. Meanwhile, TPCs display impaired contractility and thinning of the basement membrane, further destabilizing the interstitial niche. Importantly, supplementation with exogenous PDGF‐BB partially restores this paracrine support, enhancing LC survival and steroidogenic activity and improving TPC contractility, thereby alleviating diabetes‐induced testicular dysfunction. This plot was created with BioRender.com
Paper: Endothelial PDGF Signaling Dysregulation Impairs Testicular Interstitial Homeostasis in Diabetes. Wenxiu Zhang, et al. Adv Sci (Weinh). 2026 Apr;13(21). PMC13073339, F7
Pathway figure: TEC‐derived PDGF signaling disruption impairs interstitial homeostasis and is partially restored by PDGF‐BB supplementation
